EC 2.6.1.2, alanine transaminase (SABIO-RK enzyme)
Other names: L-alanine:2-oxoglutarate aminotransferase; glutamic-pyruvic transaminase; glutamic-alanine transaminase; GPT; beta-alanine aminotransferase; alanine aminotransferase; alanine-alpha-ketoglutarate aminotransferase; alanine-pyruvate aminotransferase; ALT; glutamic acid-pyruvic acid transaminase; glutamic-pyruvic aminotransferase; L-alanine aminotransferase; L-alanine transaminase; L-alanine-alpha-ketoglutarate aminotransferase; pyruvate transaminase; pyruvate-alanine aminotransferase; pyruvate-glutamate transaminase
Class: Transferases > Transferring nitrogenous groups > Transaminases (aminotransferases)

Reactions measured:
- L-Alanine + 2-Oxoglutarate <-> Pyruvate + L-Glutamate
- 2-Oxoglutarate + D-Alanine <-> Pyruvate + D-Glutamate